Organism: Bartonella henselae str. Houston-1
EC: 2.5.1.55
Domains: DAHP_synth_1 (PF00793)

## Pathways
3-deoxy-D-manno-octulosonate biosynthesis; Lipopolysaccharide biosynthesis (map00540)

## Associated metabolites
Lipopolysaccharide

## Gene Ontology
Biological process: keto-3-deoxy-D-manno-octulosonic acid biosynthetic process
Cellular component: cytoplasm
Molecular function: 3-deoxy-8-phosphooctulonate synthase activity

## References
PMID 15210978

Protein: 2-dehydro-3-deoxyphosphooctonate aldolase (gene KDSA, UniProt Q6G409, HMDBP13745); also called 3-deoxy-D-manno-octulosonic acid 8-phosphate synthase, KDO-8-phosphate synthase, Phospho-2-dehydro-3-deoxyoctonate aldolase, KDO 8-P synthase, KDOPS